Omite
Gallus gallus, Comparative Toxicogenomics Database, MeSH C002771

Interactions in context:
- Omite binds to and results in increased activity of AR protein (PMID 33049310)
- Omite binds to and results in increased activity of ESR1 protein (PMID 33049310)
